A lipid-related gene of Danio rerio (LIPID MAPS Proteome Database).

Function: Putative transcription factor that is required in photoreceptor cells precursors during eye development. {ECO:0000269 PubMed:8467797}.
Similarity: Belongs to the nuclear hormone receptor family. NR2 subfamily. {ECO:0000305}.
Similarity: Contains 1 nuclear receptor DNA-binding domain. {ECO:0000255 PROSITE-ProRule:PRU00407}.
Subcellular Location: Nucleus {ECO:0000255 PROSITE- ProRule:PRU00407}.
Tissue Specificity: First expressed in 11-12 hour embryos. In the rostral brain of 13 hour embryos, expressed within the anterior half of the midbrain and the posterior part of the diencephalon. In the presumptive hindbrain, expressed in a segment-like stripe in the anterior region, resembling the presumptive rhombomere units of the hindbrain. Also detected in the intermediate mesoderm, posterior to the first somite. As somitogenesis proceeds, expression extends posteriorly and flanks the 10 most anterior somites. Expression changes extensively both in level and expansion of domains between 13 and 20 hours. In the rostral brain, expression extends to include a major part of the diencephalon and a caudal portion of the telencephalon. Within the hindbrain, strongly expressed in the two most anterior rhombomeres, and a lower but uniform expression is seen to extend throughout rhombomere 7. In 28 hour embryos, higher and more uniform expression is seen in both rostral and hindbrain areas. Also expressed in the retina of the eye. {ECO:0000269 PubMed:17997606, ECO:0000269 PubMed:8467797, ECO:0000269 PubMed:8541212}.
Reactome pathways: Generic Transcription Pathway; Nuclear Receptor transcription pathway
GO function: ligand-activated sequence-specific DNA binding RNA polymerase II transcription factor activity (IEA); sequence-specific DNA binding (IEA); steroid hormone receptor activity (IEA); zinc ion binding (IEA)
GO component: nucleus (IEA)
Domains: Nuclear hormone receptor, ligand-binding; Nuclear hormone receptor, ligand-binding, core; Steroid hormone receptor; Transcription factor COUP; Zinc finger, NHR/GATA-type; Zinc finger, nuclear hormone receptor-type

Together, these records describe nr2f1a, nuclear receptor subfamily 2, group F, member 1a (Danio rerio).